Ren1
Organism: Mus musculus
Protein name: Renin-1

Receptors in cell-cell communication lists:
Atp6ap2 (Renin receptor): listed by Baccin 2020, Cain 2020, ConnectomeDB2025, LIANA mouse consensus, NicheNet v1, OmniPath ligrecextra, Skelly 2018; inferred from the human pair; stimulation; secreted ligand; curators' verdict: not expressed; PMID 12045255
Asic3 (Acid-sensing ion channel 3): listed by Cain 2020, OmniPath ligrecextra, Skelly 2018